SBML model, repository Nathaniel-Wolff/qspio-mkras-vax: Immune Oncology Model (part 1 of 7)

Compartments: V_C (size 5); V_P (size 60); V_T (size 1e-06); V_LN (size 1112.65); V_e (size 4e-16); A_e (size 15); A_s (size 900); syn_CD8_C1 (size 37.8); syn_CD8_APC (size 37.8); syn_M_C (size 37.8); V_ID (size 0.0001)

Species
- nCD4 [V_C]: symbol mw83e94799_490c_4796_be7a_80422b3e1ff5; initial 3706.9. Number of naive Treg cells in the central compartment
- Treg [V_C]: symbol mwb4ba23d6_14bb_4152_be58_57c1df243ad4; initial 0
- nCD8 [V_C]: symbol mw55e6b9c2_1e7e_484e_b720_27ba92563f4e; initial 2274.77. Number of naive CD8 cells in the central compartment
- CD8 [V_C]: symbol mwb9d8eb6e_1269_47a8_b01b_49f20278955f; initial 0. Number of CD8 cells in the central compartment
- aPD1 [V_C]: symbol mw49dd7dd4_152b_41c4_a320_bdd9448d4dde; initial 0. Concentration of aPD1 in central compartment
- aPDL1 [V_C]: symbol mw784ef949_81f7_4bf6_88f2_94bf6e7f0a7a; initial 0. Concentration of aPDL1 in central compartment
- aCTLA4 [V_C]: symbol mwe1833624_1734_4906_a61b_70181292cc86; initial 0. Concentration of aCTLA4 in central compartment
- aCD137 [V_C]: symbol mw04469227_62a5_4f47_bd23_5bd76181080f; initial 0. Concentration of aCD137 in central compartment
- Th [V_C]: symbol mw5867c068_69db_4bcc_8433_37fc0c0daeb5; initial 0. Number of Th cells in the central compartment
- Cy: symbol mw065ee6b2_1440_4f2b_b4a3_3d9db144cf4c; in V_C; initial 0. Cyclophosphamide for Treg depletion (low-dose immunomodulatory)
- Cy_eff: symbol mw258b31ee_cd58_46e0_9e87_80f0d4b25473; in V_C; initial 0. Cyclophosphamide durable PD effect compartment (mg-equiv signal; durable Treg-reconstitution block)
- nCD4 [V_P]: symbol mw4ab08f33_0b26_43bd_99c7_9a87e6f91797; initial 185345. Number of naive Treg cells in the peripheral compartment
- Treg [V_P]: symbol mwfbc85441_c506_4983_913c_102b42ff3db4; initial 0
- nCD8 [V_P]: symbol mw5eac4a37_a657_4789_847f_1d0adedc97ab; initial 113739. Number of naive CD8 cells in the peripheral compartment
- CD8 [V_P]: symbol mwec62f204_d376_42fb_8295_a0f73fb1b071; initial 0. Number of CD8 cells in the peripheral compartment
- aPD1 [V_P]: symbol mw93cffb4b_cba5_4641_aac9_c35d8173509a; initial 0. Concentration of aPD1 in peripheral compartment
- aPDL1 [V_P]: symbol mw7de55540_d35f_457e_b576_9d17eb3afabf; initial 0. Concentration of aPDL1 in peripheral compartment
- aCTLA4 [V_P]: symbol mw40db5282_ce97_4e03_ac6c_e9ad5b9fab15; initial 0. Concentration of aCTLA4 in peripheral compartment
- aCD137 [V_P]: symbol mwed2d232f_a9b6_4b25_a753_eb334213ae8b; initial 0. Concentration of aCD137 in peripheral compartment
- Th [V_P]: symbol mw42e47663_3a2f_4610_a785_f7725872c29b; initial 0. Number of Th cells in the peripheral compartment
- NK [V_P]: symbol mw4c1cf73d_a4a2_4635_8f73_cf615673bbce; initial 5e+06. Number of NK cells in the peripheral compartment
- C_x: symbol mw0a99437c_9d41_4050_a363_184fe25faa6a; in V_T; initial 0. Dead cancer cells in the tumour compartment
- CD8_exh: symbol mwedc2586d_0030_41de_8b3f_cf15ccda7fc9; in V_T; initial 0. Terminally exhausted CD8 effector T cells (TCF1-)
- CD8_pex: symbol mw9f5d085e_2491_4792_8f4b_6c5e8e83425a; in V_T; initial 0. Progenitor-exhausted (Tpex, TCF1+) CD8 reservoir; self-renews against a niche cap, differentiates to CD8_exh, refluxes to CD8 under checkpoint blockade
- Th_exh: symbol mw71b6642c_ab51_420d_b585_e42a8d4fc242; in V_T; initial 0. Exhausted CD4 effector T cells
- C1: symbol mw0c5ae135_8e9b_4e40_8c7f_cffeafb74ffb; in V_T; initial 1. Number of cancer cells in tumor
- K_vasc: symbol mw16d13442_f7d3_4467_aeda_b820f844034e; in V_T; initial 10300. Vascular carrying capacity (Hahnfeldt angiogenesis). This is ONLY the vasculature term; the aggregate tumor carrying capacity C_max = (C_cap0 + K_vasc + CAF stromal support) * collagen barrier (see fibroblast_module_enhanced). K_vasc also gates immune access via vasc_ratio = K_vasc/V_T (H_vasc, Teff_module).
- VEGF: symbol mwa61dff8e_a5c3_455c_86ce_50e3634298d1; in V_T; initial 0. VEGF concentration in tumor
- Treg [V_T]: symbol mwf51ffa5c_d490_4e75_87b5_e49121af977f; initial 0. Number of Treg cells in the tumor compartment
- CCL5: symbol mwdd0c9ecf_2a09_475b_aa18_5703512f9a75; in V_T; initial 0. Concentration of CCL5 (RANTES) in the tumor compartment
- CD8 [V_T]: symbol mw6d420699_f54b_433b_95b5_b095e9f17d26; initial 0. Number of CD8 cells in the tumor compartment
- cDC1 [V_T]: symbol mw83c7e224_e83c_48d1_942f_e1fe98d78fbd; initial 0. Immature cDC1 (CD11c+CD141+BATF3+CD83-, cross-presenting) in tumor
- cDC2 [V_T]: symbol mwa564ae04_c11c_45e2_b396_545e98cc70af; initial 0. Immature cDC2 (CD11c+CD1c+IRF4+CD83-, MHC-II presenting) in tumor
- mcDC1 [V_T]: symbol mwfe1c003e_a6da_4c6d_aa16_da67b767ae69; initial 0. Mature cDC1 (CD83+CD80+CD86+CD141+BATF3+, cross-presenting) in tumor
- mcDC2 [V_T]: symbol mw4599be52_af4d_444e_b50d_6b2bde91342f; initial 0. Mature cDC2 (CD83+CD80+CD86+CD1c+IRF4+, MHC-II presenting) in tumor
- P0 [V_T]: symbol mw1fb55948_c357_4b41_8789_3853ca907f33; initial 1e-18. Concentration of free antigen (P0) in the LN compartment
- P1 [V_T]: symbol mwda0567b8_c0eb_44ff_9f7a_fda5e8398b0b; initial 1e-18. Concentration of free antigen (P1) in the LN compartment
- aPD1 [V_T]: symbol mw28e6fda8_e764_4cff_bfd5_7c58835e6153; initial 0. Concentration of aPD1 in tumour compartment
- aPDL1 [V_T]: symbol mw61f5605b_2662_4cef_9933_cda3f7e0e2ec; initial 0. Concentration of aPDL1 in tumour compartment
- aCTLA4 [V_T]: symbol mw19f68b88_ab40_4641_89a1_d4a308adc860; initial 0. Concentration of aCTLA4 in tumour compartment
- aCD137 [V_T]: symbol mwabb623e1_09fb_4fda_8c42_e2e75d9f3b6a; initial 0. Concentration of aCD137 in tumour compartment
- Th [V_T]: symbol mw208a5674_dcd4_4819_bdff_7ea0a209fe30; initial 0. Number of Th cells in the tumor compartment
- IFNg [V_T]: symbol mw5ffe98ac_f502_4cb2_9396_4465d7af91f5; initial 0. IFNg in the tumor compartment
- TGFb: symbol mwe2b4be54_458f_43c3_9c95_eb501a93b6f2; in V_T; initial 0. TGFb in the tumor compartment
- MDSC: symbol mwec1d16d2_4fe6_435a_b38f_d56d5f42f8ed; in V_T; initial 0. Number of MDSCs in the tumour compartment
- NO: symbol mwd85cf484_2d2b_437b_b96c_ed619b779fba; in V_T; initial 0. Concentration of NO in the tumor compartment
- ArgI: symbol mw8f6b1b01_e606_4714_9999_c80fd6060698; in V_T; initial 0. Concentration of Arg I in the tumor compartment
- CCL2: symbol mwe5370024_3371_4e6c_9233_b6738f9fa2d3; in V_T; initial 0. Concentration of CCL2 in the tumor compartment
- Mac_M1: symbol mw46f59587_50a2_4436_88b8_96cfe271a4ee; in V_T; initial 0. Number of M1 macrophage in the tumor compartment
- Mac_M2: symbol mw0e44cd9c_d37d_4fd4_b4d0_8201e460d534; in V_T; initial 0. Number of M2 macrophage in the tumor compartment
- IL12: symbol mwbb88bbbe_a6c0_4587_9a20_48c8ae47413e; in V_T; initial 0. Concentration of IL-12 in tumor
- IL10: symbol mw4517b005_97d7_4b59_b355_7245a71c3f3e; in V_T; initial 0. Concentration of IL-10 in tumor
- qPSC: symbol mw8ce20c26_9809_40e3_9dd7_01440e1c9bb6; in V_T; initial 0. Quiescent pancreatic stellate cells in tumor compartment. In normal pancreas, PSCs store vitamin A and maintain stromal homeostasis.
- iCAF: symbol mwc389aac0_969d_44c4_8f93_550397c9b65c; in V_T; initial 0. Inflammatory cancer-associated fibroblasts. Secrete IL-6, CCL5 and CXCL12, driving MDSC recruitment, M2 polarization, and CXCR4-mediated T-cell exclusion (Elyada 2019, Ogawa 2021). Driven by tumor-derived IL-1alpha; TGFb antagonizes via IL-1R1 repression.
- myCAF: symbol mw7d63d6f6_8717_4940_adb3_14c4395c47f1; in V_T; initial 0. Myofibroblastic cancer-associated fibroblasts. Secrete ECM (collagen), TGFb, VEGF. Build desmoplastic barrier. Favored by TGFb signaling (Biffi 2019). (CXCL12 is iCAF-derived, not myCAF -- audit m2-A-ECM-01.)
- apCAF: symbol mw4a18fb8a_e2ea_4374_ac90_97804f40e2f7; in V_T; initial 0. Antigen-presenting cancer-associated fibroblasts. Express MHC-II, present tumor antigen tolerogenically -> Treg induction. Rarest subtype ~2-5% of CAFs (Elyada 2019).
- collagen: symbol mw9fffefb8_cdd1_4ce2_b0c0_89fd7c176392; in V_T; initial 0. Fibrillar collagen (types I/III) in tumor (total mass in mg). Primary structural ECM component driving desmoplasia. Determines pore size (immune exclusion) and stiffness (mechanotransduction).
- CXCL12: symbol mwfe56bff3_3643_4d84_b89f_e254b9871ea6; in V_T; initial 0. CXCL12/SDF-1 chemokine secreted by iCAFs. Major T cell exclusion mechanism in PDAC via CXCR4 signaling (Elyada 2019, Ogawa 2021).
- IL6: symbol mwf93970f3_2e09_403b_b0b8_dcf345702afc; in V_T; initial 0. Interleukin-6 inflammatory cytokine secreted by iCAFs. Promotes MDSC recruitment, M2 polarization, tumor progression.
- IL1: symbol mwcbbf2573_5986_4a60_9155_fae589793f68; in V_T; initial 0. Interleukin-1alpha in tumor compartment. Tumor-derived; drives iCAF formation via NF-kB/LIF/JAK-STAT3. TGFb antagonizes signaling by downregulating IL-1R1.
- NK [V_T]: symbol mwc109df34_65c9_45cb_a62d_05b7d0dae682; initial 0. Number of NK cells in the tumor compartment
- XCL1: symbol mwe3365f2f_71c3_4e59_a86a_ba5d57ab7293; in V_T; initial 0
- CXCL9: symbol mw167d5273_0372_4475_92fe_d30569ea7e16; in V_T; initial 0. Concentration of CXCL9/10 (lumped CXCR3 ligands) in the tumor compartment
- CD8_TLA: symbol mwaa218878_7ea2_434c_96d3_448b6b29016c; in V_T; initial 0. Resting (CD137-) CD8 resident within the TLA
- CD8_TLA_act: symbol mw5bcd9a6f_a477_4baf_a0d2_c8d957dbde80; in V_T; initial 0. CD137+ activated CD8 within the TLA (Heumann within-TLA CD8+CD137+ observable)
- CD8_vic: symbol mw5d429209_1b07_4116_827f_4871611ec940; in V_T; initial 0. Egressed activated effector CD8 in the neoplastic vicinity outside the TLA (Heumann Fig 5d 2-4% subset); higher per-cell killing quality (phi_vic_kill) and effector-memory-like durability (k_vic_decay) — the urelumab antitumor/survival effector pool
- nCD4 [V_LN]: symbol mw8df3b799_75e6_4684_b645_35b370656731; initial 155.69. Number of naive Treg cells in the lymph node
- aTreg: symbol mw2ad0f58d_f59d_41cb_9637_a40db8923855; in V_LN; initial 0. Number of activated Treg cells in the lymph node
- Treg [V_LN]: symbol mwcde9e31d_a47b_46f2_961a_4642d0d9289e; initial 0. Number of Treg cells in the lymph node compartment
- nCD8 [V_LN]: symbol mw1c74ce71_5ae8_4a51_870f_ff00134a56c5; initial 113.739. Number of naive CD8 cells in the lymph node
- aCD8: symbol mw7d9aaaae_a4eb_4a7a_9599_af1f0ffb3237; in V_LN; initial 0. Number of activated CD8 cells in the lymph node
- CD8 [V_LN]: symbol mw55243d89_7e0b_4336_8b2a_361ec7d0c33d; initial 0. Number of CD8 cells in the lymph node compartment
- cDC1 [V_LN]: symbol mwa54de2ea_171b_455e_864a_a6ef9b94e136; initial 0. Immature cDC1 (CD11c+CD141+BATF3+CD83-) in lymph node
- cDC2 [V_LN]: symbol mw663cf84e_4522_4eea_8365_bf9686d16898; initial 0. Immature cDC2 (CD11c+CD1c+IRF4+CD83-) in lymph node
- mcDC1 [V_LN]: symbol mw34a75865_dcd4_4a00_b1ef_5d686b0f5fe9; initial 0. Mature cDC1 (CD83+CD80+CD86+CD141+BATF3+CCR7+) in lymph node
- mcDC2 [V_LN]: symbol mwd759cb35_a8ef_4a31_a4cf_28bf5240d404; initial 0. Mature cDC2 (CD83+CD80+CD86+CD1c+IRF4+CCR7+) in lymph node
- aPD1 [V_LN]: symbol mw75201014_3d81_456a_876f_6c5a9a595b5a; initial 0. Concentration of aPD1 in lymph node compartment
- aPDL1 [V_LN]: symbol mw196c1966_9382_483e_bae5_53bba40d55af; initial 0. Concentration of aPDL1 in lymph node compartment
- aCTLA4 [V_LN]: symbol mw07eece53_285f_4180_9638_fde540346899; initial 0. Concentration of aCTLA4 in lymph node compartment
- aCD137 [V_LN]: symbol mw2be8abda_bc17_470b_8059_ae183380ba77; initial 0. Concentration of aCD137 in lymph node compartment
- aTh: symbol mwd712a935_470e_4fb6_8963_a2008bbf8b39; in V_LN; initial 0. Number of activated Th cells in the lymph node
- Th [V_LN]: symbol mw52a3c349_20cd_4c4b_9c03_c898dc5c1d82; initial 0. Number of Th cells in the lymph node compartment
- IFNg [V_LN]: symbol mwa2d866f5_117a_4aaf_9469_de4a81d00fce; initial 0. IFNg in the lymph node compartment (local priming milieu)
- P0 [V_e]: symbol mw616728ae_6ef1_4a95_88f7_423dca4c8599; initial 1e-18. Concentration of antigen P0 in the APC endosomes
- p0: symbol mw69799298_88df_4899_9d0f_74ebe3275e76; in V_e; initial 1e-18. Concentration of epitope P0 in the APC endosomes
- P1 [V_e]: symbol mw41b06360_0508_4d4d_a7f5_582a6a1ad68a; initial 1e-18. Concentration of antigen P1 in the APC endosomes
- p1: symbol mw6ade1487_cbed_43da_a034_1a8510df31cb; in V_e; initial 1e-18. Concentration of epitope P1 in the APC endosomes
- M1 [A_e]: symbol mwd906c924_7a54_434b_840e_d684d870a27a; initial 2185.79. Amount of MHC per area on the endosomal surface
- M1p0 [A_e]: symbol mwd71266f7_cf81_4d12_ab8a_b537099c43d0; initial 1e-06. Antigen-MHC complex
- M1p1 [A_e]: symbol mwb4bb71d0_4ca5_4930_84ae_981416d1d83d; initial 1e-06. Antigen-MHC complex
- M1 [A_s]: symbol mw74a2470d_7a80_491a_a6ac_2d352d454365; initial 1e-06. Amount of MHC per area on the cell surface
- M1p0 [A_s]: symbol mwde65fc6e_7f79_4914_9505_983dd82f19fd; initial 1e-06. Antigen-MHC complex
- M1p1 [A_s]: symbol mwb37cd0bb_22f1_44ab_9e4f_27fc6f39b151; initial 1e-06. Antigen-MHC complex
- PD1_PDL1 [syn_CD8_C1]: symbol mwd333fe7d_096a_450f_af6e_1c1b7dc5ec5f; initial 0. concentration of PD1-PDL1 complex
- PD1_PDL2 [syn_CD8_C1]: symbol mwb359c118_079d_423c_a0a2_99e62b61331f; initial 0. concentration of PD1-PDL2 complex
- PD1 [syn_CD8_C1]: symbol mwe490a8c4_d0a4_4d43_91f2_130630b6c56c; initial 0. concentration of PD1 in synapse
- PDL1 [syn_CD8_C1]: symbol mw5a4158d3_6a68_4c3f_9e91_5d1afc96bdec; initial 0. concentration of PDL1 in synapse
- PDL2 [syn_CD8_C1]: symbol mw477dc9b0_06ba_4874_9f49_5b367109e342; initial 0. concentration of PDL2 in synapse
- PD1_aPD1 [syn_CD8_C1]: symbol mwd8c2a86a_e753_42a5_8172_f7af19e63839; initial 0. concentration of PD1-aPD1 complex
- PD1_aPD1_PD1 [syn_CD8_C1]: symbol mwe679dd23_922d_4e32_8587_cb5db1189b01; initial 0. concentration of PD1-aPD1-PD1 complex
- PDL1_aPDL1 [syn_CD8_C1]: symbol mw5de18d6e_1bb7_424b_b37e_70e426449056; initial 0. concentration of PDL1-aPDL1 complex
- PDL1_aPDL1_PDL1 [syn_CD8_C1]: symbol mwc9a21839_5e8c_454e_ba93_f6d3ef459935; initial 0. concentration of PDL1-aPDL1-PDL1 complex
- TPDL1 [syn_CD8_C1]: symbol mw1cc56edf_823c_4aa8_935e_6a515d626a9c; initial 0. concentration of PDL1 in synapse of T cell
- TPDL1_aPDL1 [syn_CD8_C1]: symbol mw7836b2ce_b68a_4644_8483_77087ad3c8da; initial 0. concentration of TPDL1-aPDL1 complex
- TPDL1_aPDL1_TPDL1 [syn_CD8_C1]: symbol mw56add541_ac15_48e6_85df_d5d147be9b71; initial 0. concentration of TPDL1-aPDL1-TPDL1 complex
- CD28_CD80 [syn_CD8_C1]: symbol mw62febcae_d51d_441a_8688_659749f96410; initial 0. concentration of CD28-CD80 complex
- CD28_CD80_CD28 [syn_CD8_C1]: symbol mw9753f251_345a_4741_8d17_b91aeb1fce31; initial 0. concentration of CD28-CD80-CD28 complex
- CD28_CD86 [syn_CD8_C1]: symbol mw5fccdd13_92b5_453c_851e_95f626b46743; initial 0. concentration of CD28-CD86 complex
- CD80_CTLA4 [syn_CD8_C1]: symbol mwc23187ec_bfac_4a3b_aef0_e3eb22684cc3; initial 0. concentration of CD80-CTLA4 complex
- CD80_CTLA4_CD80 [syn_CD8_C1]: symbol mw10aff3c8_8d1a_4cb8_817e_17b3b169d82f; initial 0. concentration of CD80-CTLA4-CD80 complex
- CTLA4_CD80_CTLA4 [syn_CD8_C1]: symbol mw9a221172_b39f_4569_bbfb_89c8b1e30e31; initial 0. concentration of CTLA4-CD80-CTLA4 complex
- CD80_CTLA4_CD80_CTLA4 [syn_CD8_C1]: symbol mwa8a4387b_1385_4a5b_b5d9_0cef84884454; initial 0. concentration of CD80-CTLA4-CD80-CTLA4 complex
- CD86_CTLA4 [syn_CD8_C1]: symbol mw5ad1e63c_ac93_4d36_8cab_8f309ead6c5f; initial 0. concentration of CD86-CTLA4 complex
- CD86_CTLA4_CD86 [syn_CD8_C1]: symbol mw17454889_8528_48d8_b363_23f2bc4c16ab; initial 0. concentration of CD86-CTLA4-CD86 complex
- PDL1_CD80 [syn_CD8_C1]: symbol mwaa1f0058_884f_414d_872e_f51bf7460881; initial 0. concentration of PDL1-CD80 complex
- PDL1_CD80_CD28 [syn_CD8_C1]: symbol mwe31ccf0a_4507_486f_910f_8a024ab5d70b; initial 0. concentration of PDL1-CD80-CD28 complex
- PDL1_CD80_CTLA4 [syn_CD8_C1]: symbol mw82c0bd58_c161_4f85_a9c8_889733357df0; initial 0. concentration of PDL1-CD80-CTLA4 complex
- CD28 [syn_CD8_C1]: symbol mw15d42206_bfd0_4d76_aa08_20fbc04d45ff; initial 0. concentration of CD28 in synapse
- CTLA4 [syn_CD8_C1]: symbol mwf24a8696_c44d_4fd7_86fa_13df82a845b0; initial 0. concentration of CTLA4 in synapse
- CD80 [syn_CD8_C1]: symbol mwd9149e56_ff7d_4b41_9fc8_e8b1aaabc5ab; initial 0. concentration of CD80 dimer in synapse
- CD80m [syn_CD8_C1]: symbol mw4f28e362_5f92_424c_9614_a0babcf87f18; initial 0. concentration of CD80 monomer in synapse
- CD86 [syn_CD8_C1]: symbol mw77ee8e26_1b52_4a56_b6b5_1fc8b787653f; initial 0. concentration of CD86 in synapse
- CTLA4_aCTLA4 [syn_CD8_C1]: symbol mw63b92680_277e_4c74_ab1d_c45609c791d5; initial 0. concentration of CTLA4-aCTLA4 complex
- CTLA4_aCTLA4_CTLA4 [syn_CD8_C1]: symbol mwee4786ac_54cb_49b1_b0d4_80f93245125c; initial 0. concentration of CTLA4-aCTLA4-CTLA4 complex
- PD1_PDL1 [syn_CD8_APC]: symbol mw321c7ba1_d5ae_45b7_ae76_d392a8bf136a; initial 0. concentration of PD1-PDL1 complex
- PD1_PDL2 [syn_CD8_APC]: symbol mw22c28e5e_1cc8_42aa_8b07_ec6a47e2c389; initial 0. concentration of PD1-PDL2 complex
- PD1 [syn_CD8_APC]: symbol mw4f1b76e5_9b88_4e68_b242_0c2cfa48c731; initial 0. concentration of PD1 in synapse
- PDL1 [syn_CD8_APC]: symbol mw32969ee0_0d34_4707_be0f_f6f8786d3543; initial 0. concentration of PDL1 in synapse
- PDL2 [syn_CD8_APC]: symbol mw3e9a0131_c3ee_4afd_812f_525c65bb5fca; initial 0. concentration of PDL2 in synapse
- PD1_aPD1 [syn_CD8_APC]: symbol mwf1abeaab_8f13_4b8e_bb4c_eaee959c2c81; initial 0. concentration of PD1-aPD1 complex
- PD1_aPD1_PD1 [syn_CD8_APC]: symbol mwe6e605a0_0fc3_42ab_bcc0_e2a959689848; initial 0. concentration of PD1-aPD1-PD1 complex
- PDL1_aPDL1 [syn_CD8_APC]: symbol mw9219d6ea_ea3a_4e1f_852e_febb2c66bf0d; initial 0. concentration of PDL1-aPDL1 complex
- PDL1_aPDL1_PDL1 [syn_CD8_APC]: symbol mw4ebd9f0b_d482_4fec_acae_4dc72c582db4; initial 0. concentration of PDL1-aPDL1-PDL1 complex
- TPDL1 [syn_CD8_APC]: symbol mw04d23149_9a0d_4d68_a54b_c9b8668847af; initial 0. concentration of PDL1 in synapse of T cell
- TPDL1_aPDL1 [syn_CD8_APC]: symbol mw1edc0db4_9db7_4f58_9915_8cda30b3dde5; initial 0. concentration of TPDL1-aPDL1 complex
- TPDL1_aPDL1_TPDL1 [syn_CD8_APC]: symbol mw60647a96_b5ce_4031_9fe6_039c07dc9bbb; initial 0. concentration of TPDL1-aPDL1-TPDL1 complex
- CD28_CD80 [syn_CD8_APC]: symbol mw3c1a7208_e65a_46ab_ad15_2b274ea8b314; initial 0. concentration of CD28-CD80 complex
- CD28_CD80_CD28 [syn_CD8_APC]: symbol mwc3b58848_0d06_4b40_bde1_b3b61bef6bf2; initial 0. concentration of CD28-CD80-CD28 complex
- CD28_CD86 [syn_CD8_APC]: symbol mwba853a53_bff6_4fc9_800d_846848ff1b05; initial 0. concentration of CD28-CD86 complex
- CD80_CTLA4 [syn_CD8_APC]: symbol mwf5dd5577_728d_4cdf_b052_0daf8c2e8cc8; initial 0. concentration of CD80-CTLA4 complex
- CD80_CTLA4_CD80 [syn_CD8_APC]: symbol mw6386c73c_36ed_47e5_b943_6ed74d897b18; initial 0. concentration of CD80-CTLA4-CD80 complex
- CTLA4_CD80_CTLA4 [syn_CD8_APC]: symbol mw63a4ae91_e33a_4fee_a802_e54f74327986; initial 0. concentration of CTLA4-CD80-CTLA4 complex
- CD80_CTLA4_CD80_CTLA4 [syn_CD8_APC]: symbol mw94f8c3dd_ed79_4037_a24c_c422f654a611; initial 0. concentration of CD80-CTLA4-CD80-CTLA4 complex
- CD86_CTLA4 [syn_CD8_APC]: symbol mwfa41b516_6975_4a5b_93bc_e4b69d00040b; initial 0. concentration of CD86-CTLA4 complex
- CD86_CTLA4_CD86 [syn_CD8_APC]: symbol mw2939d005_3bc8_42cb_b7ed_e2029f4b7dd2; initial 0. concentration of CD86-CTLA4-CD86 complex
- PDL1_CD80 [syn_CD8_APC]: symbol mw8e286fd6_e85f_4d65_852d_ce4afe5eb23c; initial 0. concentration of PDL1-CD80 complex
- PDL1_CD80_CD28 [syn_CD8_APC]: symbol mwa40ea71e_73b4_4aff_8c6b_70d14bc7c2b8; initial 0. concentration of PDL1-CD80-CD28 complex
- PDL1_CD80_CTLA4 [syn_CD8_APC]: symbol mwe1e07d84_882b_4eef_993a_2dee37996978; initial 0. concentration of PDL1-CD80-CTLA4 complex
- CD28 [syn_CD8_APC]: symbol mw18bd1e0c_698e_4e64_98d8_a0f1c490ba56; initial 0. concentration of CD28 in synapse
- CTLA4 [syn_CD8_APC]: symbol mw552ac5e7_d43f_468c_ad50_e7ab7f51fb4a; initial 0. concentration of CTLA4 in synapse
- CD80 [syn_CD8_APC]: symbol mwa9aa8c13_5c03_4861_8c1b_a2fe1718a8c3; initial 0. concentration of CD80 dimer in synapse
- CD80m [syn_CD8_APC]: symbol mw1921dcbe_bf59_4662_b012_2aaa16230378; initial 0. concentration of CD80 monomer in synapse
- CD86 [syn_CD8_APC]: symbol mw76d20406_ec35_42ed_a5b7_823409f86efc; initial 0. concentration of CD86 in synapse
- CTLA4_aCTLA4 [syn_CD8_APC]: symbol mwa9ad915b_32e1_4351_a276_bdcb5933098a; initial 0. concentration of CTLA4-aCTLA4 complex
- CTLA4_aCTLA4_CTLA4 [syn_CD8_APC]: symbol mwb1d87b06_09d7_4ad5_8155_7588a68bf74f; initial 0. concentration of CTLA4-aCTLA4-CTLA4 complex
- CD47: symbol mwd7809e7c_03b4_413f_93db_b9cc092a8b69; in syn_M_C; initial 600
- SIRPa: symbol mw88ee1367_7c69_4fbe_b002_bcbcac8a88c9; in syn_M_C; initial 100
- CD47_SIRPa: symbol mwc830d797_0a04_4260_ad5e_06fe42bd00c4; in syn_M_C; initial 0. concentration CD47-SIRPa complex in synapse
- PDL1_total: symbol mwddbb3aff_fcb4_49d6_ae4e_0634fc055c11; in syn_M_C; initial 0. concentration of bound and unbound PDL1 molecules
- PDL2_total: symbol mw186eef2d_48e8_45d1_a0f4_30b749c3d0b3; in syn_M_C; initial 0. concentration of bound and unbound PDL2 molecules
- PD1_PDL1 [syn_M_C]: symbol mw4b3da695_7ad7_4f3d_ae6c_4e300097c4c0; initial 0. concentration of PD1-PDL1 complex
- PD1_PDL2 [syn_M_C]: symbol mwd0577cc2_1d8f_4a84_8473_497d8ad988f0; initial 0. concentration of PD1-PDL2 complex
- PD1 [syn_M_C]: symbol mw7d502a85_55a8_4614_9fd8_19bff06865a4; initial 0. concentration of PD1 in synapse
- PDL1 [syn_M_C]: symbol mw1a1dd6e8_dde8_4a15_b53a_b14102ffbc6c; initial 0. concentration of PDL1 in synapse
- PDL2 [syn_M_C]: symbol mwaba6be49_6205_40c0_81cd_292dd724f37b; initial 0. concentration of PDL2 in synapse
- PD1_aPD1 [syn_M_C]: symbol mw7f921abd_d7c9_4440_b6b5_c9d8007abf6d; initial 0. concentration of PD1-aPD1 complex
- PD1_aPD1_PD1 [syn_M_C]: symbol mw35aa1515_8875_4a01_9f8c_4d5108513540; initial 0. concentration of PD1-aPD1-PD1 complex
- PDL1_aPDL1 [syn_M_C]: symbol mwfd3c51b8_6fb9_4b8d_b15d_0544e09bab17; initial 0. concentration of PDL1-aPDL1 complex
- PDL1_aPDL1_PDL1 [syn_M_C]: symbol mw96b12a68_5622_4def_990c_b8669edebe63; initial 0. concentration of PDL1-aPDL1-PDL1 complex
- PDL1_CD80 [syn_M_C]: symbol mw115df3c4_6b81_46c7_af76_cf1ddae85f47; initial 0. concentration of PDL1-CD80 complex
- CD80 [syn_M_C]: symbol mwe9dc172f_1118_43c0_ae69_8300fa58c3c6; initial 0. concentration of CD80 in synapse
- CD80m [syn_M_C]: symbol mwfad47be5_0489_48d8_bbc0_9ba15fefa007; initial 0. concentration of CD80 monomer in synapse
- GVAX_cells: symbol mw5494793b_87ae_4cb6_a64b_14c046c36d08; in V_ID; initial 0. GVAX vaccine cells at intradermal injection site
- APC: symbol mwabe3dba6_9865_4672_aa9f_22af0922be3e; in V_ID; initial 0. Naive APCs recruited to injection site
- mAPC: symbol mw421eb536_6e19_4409_acd1_855b2970e072; in V_ID; initial 0. Mature APCs with antigen at injection site
- GMCSF: symbol mw024db249_763e_41d4_8fb1_d09d2dceafe9; in V_ID; initial 0. GM-CSF amount at injection site
- P1_GVAX: symbol mwf7a13b52_5749_41d2_9fdc_d35d78db2bad; in V_ID; initial 0. GVAX-derived antigen at injection site

Reactions
1. Reaction_1: C_x => (nothing)
   rate = mw1888e430_76c2_48a4_b0c0_cf6e1bf9adce * mw0a99437c_9d41_4050_a363_184fe25faa6a
   Clearance of dead cancer cells from tumor
2. Reaction_2: Th_exh => (nothing)
   rate = mw1888e430_76c2_48a4_b0c0_cf6e1bf9adce * mw71b6642c_ab51_420d_b585_e42a8d4fc242
   Clearance of exhausted CD4 T cells from tumor
3. Reaction_3: (nothing) => C1
   rate = mw30191733_08a9_4fb8_a173_9d20656b4377 * mw0c5ae135_8e9b_4e40_8c7f_cffeafb74ffb * ln(max(mwca3b476a_93a9_4bd5_a4d6_a619bf45c129 / (mw0437334f_b583_45ed_91ca_2ba10e33bb97 + mwcd72394b_81c8_40bc_9136_42237090f102), 1))
   Tumor cell growth
4. Reaction_4: C1 => C_x
   rate = mw2139c410_70c7_4793_8350_8d9b805219b5 * mw0c5ae135_8e9b_4e40_8c7f_cffeafb74ffb
   Tumor cell death
5. Reaction_5: (nothing) => VEGF
   rate = mwed15ae16_a933_4b1c_b193_5611ee8ad8ef * mw0437334f_b583_45ed_91ca_2ba10e33bb97
   VEGF secretion by cancer cells
6. Reaction_6: VEGF => (nothing)
   rate = mw7a6ec7c7_acaf_42c6_9cf9_13efeffe27da * mwa61dff8e_a5c3_455c_86ce_50e3634298d1 * mw17b20b77_5482_4e77_94bb_38244168aa38
   VEGF degradation
7. Reaction_7: (nothing) => K_vasc
   rate = mw14251bc3_c755_4cc3_8cf0_dc990ef28bb8 * mw0437334f_b583_45ed_91ca_2ba10e33bb97 * mwa61dff8e_a5c3_455c_86ce_50e3634298d1 / (mwa61dff8e_a5c3_455c_86ce_50e3634298d1 + mwf26e8b5b_7010_43cf_a9fc_aec00bb21915)
   Vascular growth
8. Reaction_8: K_vasc => (nothing)
   rate = mw1e6754b2_6d50_4516_8e38_a8956b6ab78c * mw16d13442_f7d3_4467_aeda_b820f844034e * (max(mw0437334f_b583_45ed_91ca_2ba10e33bb97, 0) / mwcd72394b_81c8_40bc_9136_42237090f102 * mwf0028c5d_e281_4a68_8a24_ff748a68121c)^(2 / 3)
   Vascular inhibition (Hahnfeldt 1999 endogenous-inhibition surface term; vas_inhib_vol_scale = per-cell tumor volume in mm^3)
9. Reaction_9: (nothing) => nCD4 [V_C]
   rate = mwfd7afb38_5876_4a8c_9d3c_5182aa341873 / mwdec30d2c_2085_4f43_9ac2_a2edcc510069
   Thymic output of naive T cell to blood
10. Reaction_10: (nothing) => nCD4 [V_P]
   rate = mw418f0e7e_e836_4e59_b88e_5e3570060191 / mwdec30d2c_2085_4f43_9ac2_a2edcc510069 * mw4ab08f33_0b26_43bd_99c7_9a87e6f91797 / (mw99d35429_e0cb_4bb3_9656_5ebdd015820c / mwdec30d2c_2085_4f43_9ac2_a2edcc510069 + mw4ab08f33_0b26_43bd_99c7_9a87e6f91797)
   Naive T cell proliferation in the peripheral compartment
11. Reaction_11: (nothing) => nCD4 [V_LN]
   rate = mw418f0e7e_e836_4e59_b88e_5e3570060191 / mwdec30d2c_2085_4f43_9ac2_a2edcc510069 * mw8df3b799_75e6_4684_b645_35b370656731 / (mw99d35429_e0cb_4bb3_9656_5ebdd015820c / mwdec30d2c_2085_4f43_9ac2_a2edcc510069 + mw8df3b799_75e6_4684_b645_35b370656731)
   Naive T cell proliferation in the TDLN compartment
12. Reaction_12: nCD4 [V_P] => (nothing)
   rate = mw457ba5e1_6ef3_43a0_a10f_14438ce9f34c * mw4ab08f33_0b26_43bd_99c7_9a87e6f91797
   Naive T cell death in the peripheral compartment
13. Reaction_13: nCD4 [V_C] => (nothing)
   rate = mw457ba5e1_6ef3_43a0_a10f_14438ce9f34c * mw83e94799_490c_4796_be7a_80422b3e1ff5
   Naive T cell death in the central compartment
14. Reaction_14: nCD4 [V_LN] => (nothing)
   rate = mw457ba5e1_6ef3_43a0_a10f_14438ce9f34c * mw8df3b799_75e6_4684_b645_35b370656731
   Naive T cell death in the TDLN compartment
15. Reaction_15: nCD4 [V_C] => nCD4 [V_P]
   rate = mw3e5cc4d4_47e2_43fe_a069_f782bdeb6f3d * mw83e94799_490c_4796_be7a_80422b3e1ff5
   Naive T cell entry into the peripheral compartment
16. Reaction_16: nCD4 [V_P] => nCD4 [V_C]
   rate = mw3eb9df72_f6c6_457b_9978_87456a4c5a43 * mw4ab08f33_0b26_43bd_99c7_9a87e6f91797
   Naive T cell exit from the peripheral compartment
17. Reaction_17: nCD4 [V_C] => nCD4 [V_LN]
   rate = mw3c8c4f84_1e35_4c15_8aef_74951adbb0a4 * mw83e94799_490c_4796_be7a_80422b3e1ff5
   Naive T cell entry into the lymph node
18. Reaction_18: nCD4 [V_LN] => nCD4 [V_C]
   rate = mw257dc488_5f43_4724_ab97_4e375a214e51 * mw8df3b799_75e6_4684_b645_35b370656731
   Naive T cell exit from the lymph node
19. Reaction_19: nCD4 [V_LN] => (nothing)
   rate = (1 - mwe62b0b13_f460_464b_9428_b2c7ade7d1d1) * mw96a7f6d5_9554_4cfb_b451_7671c71fa2f7 * mwca9ab513_4221_4f2b_9a1a_3f3d876c17b1 * mwbcc662dc_df4a_49d8_90cd_8be2bd704603 * mw8df3b799_75e6_4684_b645_35b370656731
   Naive T cell activation (antigen-dependent)